Organism: Homo sapiens
Source: DisGeNet, disease

Members (11):
C2, C9, HLA-B, IL1A, IL1B, RNASEH2A, RNASEH2B, RNASEH2C, SAMHD1, TNF, TREX1

Category: Dermatomyositis, Childhood Type